# DBF4
Organism: Homo sapiens
Identifier: Q9UBU7
Protein name: Protein DBF4 homolog A

Regulation collected from pathway and interaction resources:
CDC7 (Cell division cycle 7-related protein kinase) acts on DBF4 [DIP, HINT, HPRD, HuRI, IntAct, Lit-BM-17, PhosphoPoint, PhosphoSite, Wang; PMID 23064647, 10373557, 10523313, 10846177, 16899510, 22540012, 30392930, 32521228, 32707033, 33961781, 12614612, 31515488, 32296183, 16912045]
E2F1 (Transcription factor E2F1) activates DBF4 [ACSN, SPIKE; PMID 12015319, 18319725, 18503552]
ATM (Serine-protein kinase ATM) inhibits DBF4 [HPRD, PhosphoSite, SIGNOR, SPIKE, iPTMnet; PMID 22123827, 17525332]
CHEK2 (Serine/threonine-protein kinase Chk2) acts on DBF4 [HPRD, PhosphoPoint, SPIKE; PMID 12441400, 16189514]
MEN1 (Menin) inhibits DBF4 [HPRD, SPIKE; PMID 15374998, 16997566]
ATR (Serine/threonine-protein kinase ATR) inhibits DBF4 [HPRD, PhosphoSite, SIGNOR, iPTMnet; PMID 22123827]
E2F1 (Transcription factor E2F1) induces transcription of DBF4 [DoRothEA-A, ENCODE-proximal, ExTRI, HTRI, HTRIdb, NTNU.Curated, RegNetwork, TFactS, TRED, TRRUST, DoRothEA confidence A; PMID 12015319, 18503552]
HES1 (Transcription factor HES-1) induces transcription of DBF4 [ExTRI, JASPAR, TRRUST, DoRothEA confidence A; PMID 12420215]
SP1 (Transcription factor Sp1) induces transcription of DBF4 [ExTRI, TRRUST, DoRothEA confidence D; PMID 12420215]
Transcription factors without a cited paper, each regulates transcription of DBF4: E2F4 [PAZAR, RegNetwork, TRED, DoRothEA confidence A]
Phosphorylation at Thr273 by CDC7 [PhosphoSite]
Phosphorylation at Thr281 by CDC7 [PhosphoSite]
Phosphorylation at Ser312 by CDC7 [PhosphoSite]
Phosphorylation at Thr449 by ATR [PhosphoSite, SIGNOR; PMID 22123827]; ATM [PhosphoSite, SIGNOR; PMID 22123827]
Phosphorylation at Ser502 by ATR [PhosphoSite, SIGNOR; PMID 22123827]; ATM [PhosphoSite, SIGNOR; PMID 22123827]
Phosphorylation at Ser539 by ATR [HPRD, PhosphoSite, SIGNOR; PMID 22123827]; ATM [HPRD, PhosphoSite, SIGNOR; PMID 22123827]
Binding partners, no direction known: CHAF1A [HPRD, SPIKE; PMID 16826239]; NAA38 [HPRD, SPIKE; PMID 15231747, 17145710]

Intercellular roles and location: intracellular